MNXR132842: heparan-alpha-glucosaminide N-acetyltransferase

Reaction: acetyl-CoA + beta-D-glucosamine = N-acetyl-beta-D-galactosamine + CoA
Mass and charge balanced.
Compounds:
- acetyl-CoA (MNXM1104266; chebi:57288), C23H34N7O17P3S, charge -4, SMILES CC(=O)SCCNC(=O)CCNC(=O)[C@H](O)C(C)(C)COP(=O)([O-])OP(=O)([O-])OC[C@H]1O[C@@H](N2C=NC3=C2N=CN=C3N)[C@H](O)[C@@H]1OP(=O)([O-])[O-]
- beta-D-glucosamine (MNXM1105684; chebi:28393), C6H13NO5, charge 0, SMILES N[C@@H]1[C@@H](O)[C@H](O)[C@@H](CO)O[C@H]1O
- N-acetyl-beta-D-galactosamine (MNXM2543; chebi:28497), C8H15NO6, charge 0, SMILES CC(=O)N[C@@H]1[C@@H](O)[C@@H](O)[C@@H](CO)O[C@H]1O
- CoA (MNXM727276; chebi:57287), C21H32N7O16P3S, charge -4, SMILES CC(C)(COP(=O)([O-])OP(=O)([O-])OC[C@H]1O[C@@H](N2C=NC3=C2N=CN=C3N)[C@H](O)[C@@H]1OP(=O)([O-])[O-])[C@@H](O)C(=O)NCCC(=O)NCCS
EC numbers: 2.3.1.78 (heparan-alpha-glucosaminide N-acetyltransferase)

The same reaction in each source database:
- SABIO-RK 6640: Acetyl-CoA + beta-D-Glucosamine = Coenzyme A + N-Acetyl-beta-D-galactosamine
